# Diflorasone diacetate (JP18/USP)
KEGG drug D01327
Also called: Florone (TN); Psorcon (TN)

Properties:
  Formula: C26H32F2O7
  Exact mass: 494.2116
  Mol weight: 494.52

Efficacy:
  Anti-inflammatory, Glucocorticoid receptor agonist

Targets:
  NR3C1 (GR)

Pathways of the targets:
  Neuroactive ligand-receptor interaction (hsa04080)

Class:
  Anti-inflammatory
  DG01955  Corticosteroid
  DG02068  Glucocorticoid
  Dermatological agent
  DG03243  Atopic dermatitis agent

Classification:
  Anatomical Therapeutic Chemical (ATC) classification > D DERMATOLOGICALS > D07 CORTICOSTEROIDS, DERMATOLOGICAL PREPARATIONS > D07A CORTICOSTEROIDS, PLAIN > D07AC Corticosteroids, potent (group III) > D07AC10 Diflorasone
  USP drug classification > Dermatological Agents > Dermatitis and Pruitus Agents > Glucocorticoids, High Potency > Diflorasone
  Therapeutic category of drugs in Japan > 2  Agents affecting individual organs > 26  Epidermides > 264  Analgesics, anti-itchings, astringents, anti-inflammatory agents > 2646  Adrenocorticotropic hormones
  Drug groups > Anti-inflammatory > DG01955  Corticosteroid > DG02068  Glucocorticoid > DG00418  Diflorasone
  Drug groups > Dermatological agent > DG03243  Atopic dermatitis agent
  Drug classes > Anti-inflammatory > DG01955  Corticosteroid
  Drug classes > Dermatological agent > DG03243  Atopic dermatitis agent
  Target-based classification of drugs > Nuclear receptors > Estrogen like receptors > 3-Ketosteroid receptor > NR3C1 (GR)
  Drugs listed in the Japanese Pharmacopoeia > Chemicals
  Topical steroids potency [br08317.html] > Classification in the USA
  Topical steroids potency [br08317.html] > Classification in Japan

Comment:
  Therapeutic category: 2646
  ATC code: D07AC10
  Chemical structure group: DG00418
  Product (DG00418): D01327<JP/US>

Cross-references:
  CAS: 33564-31-7
  PubChem: 7848390
  LigandBox: D01327
  NIKKAJI: J17.484J
